MNXR131699: glycerophosphodiester phosphodiesterase

Reaction: 4 H(+) (MNXM1) + 2 sn-glycerol 3-phosphate (MNXM66) + glycerol (MNXM89612) = bis(glycerophospho)glycerol (MNXM44379) + 2 H2O (WATER)
Mass and charge balanced.
Compounds:
- H(+) (MNXM1; mnx:PROTON), H, charge 1, SMILES [H+]
- sn-glycerol 3-phosphate (MNXM66; chebi:57597), C3H7O6P, charge -2, SMILES O=P([O-])([O-])OC[C@H](O)CO
- glycerol (MNXM89612; chebi:17754), C3H8O3, charge 0, SMILES OCC(O)CO
- bis(glycerophospho)glycerol (MNXM44379; chebi:3121), C9H22O13P2, charge 0, SMILES O=P(O)(OCC(O)CO)OCC(O)COP(=O)(O)OCC(O)CO
- H2O (WATER; mnx:WATER), H2O, charge 0, SMILES [H]O[H]
EC numbers: 3.1.4.46 (glycerophosphodiester phosphodiesterase)

The same reaction in each source database:
- SABIO-RK 13036: 2 H2O + Bis(glycerophospho)-glycerol = 2 sn-Glycerol 3-phosphate + Glycerol
